2-deoxy-D-ribose 1-phosphate degradation in Synechococcus sp. (strain ATCC 27144 / PCC 6301 / SAUG 1402/1) (Anacystis nidulans)

Class: Carbohydrate degradation

Sub-pathway: D-glyceraldehyde 3-phosphate and acetaldehyde from 2-deoxy-alpha-D-ribose 1-phosphate
Step 2 of 2: Deoxyribose-phosphate aldolase, gene deoC (syc0561_c), UniProt Q5N4L8, EC 4.1.2.4
  2-deoxy-D-ribose 5-phosphate = D-glyceraldehyde 3-phosphate + acetaldehyde [RHEA:12821]
  Location: Cytoplasm
  Evidence for the pathway: by sequence model
